Alpha-ribazole biosynthesis in Escherichia coli (strain K12 / DH10B)

Class: Nucleoside biosynthesis

Sub-pathway: alpha-ribazole from 5,6-dimethylbenzimidazole
Step 1 of 2: Nicotinate-nucleotide--dimethylbenzimidazole phosphoribosyltransferase, gene cobT (ECDH10B_2135), UniProt B1X6S9, EC 2.4.2.21
  5,6-dimethylbenzimidazole + nicotinate beta-D-ribonucleotide = alpha-ribazole 5'-phosphate + nicotinate + H(+) [RHEA:11196]
  Function: Catalyzes the synthesis of alpha-ribazole-5'-phosphate from nicotinate mononucleotide (NAMN) and 5,6-dimethylbenzimidazole (DMB).
  Evidence for the pathway: by sequence model
